Regulator: HES4 (hes family bHLH transcription factor 4)
Species: Homo sapiens
Database: CollecTRI2
Regulator class: DNA-binding transcription factor
Content: signed links from curated resources and from text mining of abstracts (ExTRI2); counts in brackets are statements of an increase or a decrease

Activated targets (5):
- ASCL1 (achaete-scute family bHLH transcription factor 1): ExTRI2, Pavlidis2021; PMID 25480889
- BGLAP (bone gamma-carboxyglutamate protein): ExTRI2; PMID 25579220
- CDKN1A (cyclin dependent kinase inhibitor 1A): Pavlidis2021; PMID 25480889
- RUNX2 (RUNX family transcription factor 2): ExTRI2; PMID 25579220
- SPP1 (secreted phosphoprotein 1): ExTRI2; PMID 25579220

Repressed targets (1):
- ADIPOQ (adiponectin, C1Q and collagen domain containing): ExTRI2; PMID 25579220

Targets with no sign in the literature, given a positive sign by the database's default rules (3):
- CCR1 (C-C motif chemokine receptor 1): ExTRI2; PMID 35592698
- SP7 (Sp7 transcription factor): ExTRI2; PMID 25579220
- TNF (tumor necrosis factor): ExTRI2; PMID 35592698
